Blocking the PD-1/PD-L1 pathway to augment the CAR-T cells efficacy
Next-generation CAR-T cells design: leveraging tumor features for enhanced efficacy. Yanna Lei, et al. Mol Cancer. 2026;25(NA). PMC12859922, F3

Blocking the PD-1/PD-L1 pathway to augment the CAR-T cells efficacy. Cancer cells can exploit the PD-1/PD-L1 axis to inhibit T cell function and facilitate immune escape A To counteract this, CAR-T cells can be engineered to convert this inhibitory signal into a stimulatory one (B, C), or co-transduced with PD-1 DNR to block the suppressive effect (D), thereby alleviating the negative impact on T cells and enhancing antitumor activity. Additionally, modulating PD-1 expression, such as by knocking out PD-1 or using PD-1 antibodies (E–G) can further improve therapeutic efficacy (created with BioRender.com)
